Equation: ecgonine methyl ester + benzoyl-CoA = cocaine + CoA
Left side:
- ecgonine methyl ester [ecgoninium methyl ester(1+)]: CHEBI:59908; formula C10H18NO3, charge 1; SMILES COC(=O)[C@@H]1[C@H]2CC[C@@H](C[C@@H]1O)[NH+]2C
- benzoyl-CoA [benzoyl-CoA(4−)]: CHEBI:57369; formula C28H36N7O17P3S, charge -4; SMILES CC(C)(COP(=O)([O-])OP(=O)([O-])OC[C@H]1O[C@@H](n2cnc3c(N)ncnc32)[C@H](O)[C@@H]1OP(=O)([O-])[O-])[C@@H](O)C(=O)NCCC(=O)NCCSC(=O)c1ccccc1
Right side:
- cocaine [cocaine(1+)]: CHEBI:60056; formula C17H22NO4, charge 1; SMILES COC(=O)[C@H]1[C@@H](OC(=O)c2ccccc2)C[C@@H]2CC[C@H]1[NH+]2C
- CoA [coenzyme A(4−)]: CHEBI:57287; formula C21H32N7O16P3S, charge -4; SMILES CC(C)(COP(=O)([O-])OP(=O)([O-])OC[C@H]1O[C@@H](n2cnc3c(N)ncnc32)[C@H](O)[C@@H]1OP(=O)([O-])[O-])[C@@H](O)C(=O)NCCC(=O)NCCS
Reaction SMILES (left to right): [H][C@]12CC[C@]([H])([C@@H](C(=O)OC)[C@@H](O)C1)[NH+]2C.CC(C)(COP(=O)([O-])OP(=O)([O-])OC[C@H]1O[C@@H](N2C=NC3=C2N=CN=C3N)[C@H](O)[C@@H]1OP(=O)([O-])[O-])[C@@H](O)C(=O)NCCC(=O)NCCSC(=O)C1=CC=CC=C1>>[H][C@]12CC[C@]([H])([C@@H](C(=O)OC)[C@@H](OC(=O)C3=CC=CC=C3)C1)[NH+]2C.CC(C)(COP(=O)([O-])OP(=O)([O-])OC[C@H]1O[C@@H](N2C=NC3=C2N=CN=C3N)[C@H](O)[C@@H]1OP(=O)([O-])[O-])[C@@H](O)C(=O)NCCC(=O)NCCS
Status: approved, chemically balanced.

Enzymes curated in Swiss-Prot (2 proteins, 2 organisms):
- Erythroxylum coca (Coca plant): CS (A0A059Q4T4; physiological direction left-to-right; experimental; PMID:25406120)
- Erythroxylum novogranatense (Peruvian coca) (Erythroxylum coca var. novogranatense): CS (A0AAV8T0T3; physiological direction left-to-right; experimental; PMID:36376019)

Literature: PMID:25406120

Enzyme classification: EC 2.3.1.334, cocaine synthase
Cross-references: MetaCyc RXN-9201; KEGG R08430
Rhea entry RHEA:81559.
